# vancomycin resistance protein VanJ
KEGG ortholog K18353
Symbol: vanJ

Pathways:
* Vancomycin resistance (map01502)
* Two-component system (map02020)

Modules:
* Vancomycin resistance, D-Ala-D-Lac type (M00651)

Functional classification:
* KEGG Orthology (KO) > Brite Hierarchies > Protein families: signaling and cellular processes > Antimicrobial resistance genes
* Antimicrobial resistance genes > Gene sets > Vancomycin resistance modules > Vancomycin resistance, D-Ala-D-Lac type

References:
* Hong HJ et al. Characterization of an inducible vancomycin resistance system in Streptomyces coelicolor reveals a novel gene (vanK) required for drug resistance. Mol Microbiol 52:1107-21 (2004) doi:10.1111/j.1365-2958.2004.04032.x
